A KEGG ortholog group

[Functional classification]
  KEGG Orthology (KO) > Brite Hierarchies > Protein families: genetic information processing > Mitochondrial biogenesis
  KEGG Orthology (KO) > Brite Hierarchies > Protein families: signaling and cellular processes > Transporters
  Mitochondrial biogenesis > Mitochondrial quality control factors > Regulator of mitochondrial biogenesis > Proteins involved in Fe-S cluster biogenesis
  Transporters > Solute carrier family (SLC) > SLC56: Sideroflexin

The ortholog described above: sideroflexin-2
KEGG ortholog K23501
Symbol: SFXN2

[Genes in model organisms]
  Homo sapiens (human): SFXN2
  Mus musculus (house mouse): Sfxn2
  Drosophila melanogaster (fruit fly): Sfxn2
  Caenorhabditis elegans (nematode): sfxn-2
  Danio rerio (zebrafish): sfxn2

[Cross-references]
  TC: 2.A.54.1.8

[References]
  Ye X et al. Isolation and characterization of a novel human putative anemia-related gene homologous to mouse sideroflexin. Biochem Genet 41:119-25 (2003) PMID:12670026
